Reaction: L-Aspartate <-> L-Alanine + CO2 (SABIO-RK)

Treponema denticola: cystathionine gamma-lyase (EC 4.4.1.1). Source: Treponema denticola cystalysin catalyzes beta-desulfination of L-cysteine sulfinic acid and beta-decarboxylation of L-aspartate and oxalacetate (PMID 14623084).
  L-Aspartate => L-Alanine + CO2; recombinant; pH 7.4; kcat/Km(L-Aspartate) 2.8 ± 0.8 M^-1 s^-1, kcat 0.8 ± 0.1 s^-1, Km(L-Aspartate) 0.28 ± 0.07 M